Drug group: Carbenoxolone
KEGG drug group DG00024

Members:
- D07615  Carbenoxolone (INN)
- D01899  Carbenoxolone sodium (JAN/USAN)

Comment:
- ATC code: A02BX01
